COL4A2: innate immunity interactions
Curated in InnateDB. Organism: Homo sapiens.

Cleavage reaction involving COL4A2 and Gzma (protein cleavage; Gzma as enzyme, COL4A2 as enzyme target). protease assay, PMID 2045125; enzymatic study, PMID 2045125
ELANE interacts with COL4A2 (physical association). two hybrid, PMID 19506020